Pathway: protein lipoylation via endogenous pathway
Organism: Synechococcus sp. (strain JA-3-3Ab) (Cyanobacteria bacterium Yellowstone A-Prime)

Class: Protein modification

Sub-pathway: protein N(6)-(lipoyl)lysine from octanoyl-[acyl-carrier-protein]
Step 1 of 2: Octanoyltransferase, gene lipB (CYA_1727), UniProt Q2JTV2, EC 2.3.1.181
  octanoyl-[ACP] + L-lysyl-[protein] = N(6)-octanoyl-L-lysyl-[protein] + holo-[ACP] + H(+) [RHEA:17665]
  Location: Cytoplasm
  Evidence for the pathway: by sequence model
